Disease: Cache Valley virus infection
KEGG disease H02512
Category: Viral infectious disease

Cache Valley virus infection is an infectious disease caused by Cache Valley virus (CVV), a mosquito-borne orthobunyavirus in the order Bunyavirales of -ssRNA viruses. CVV was first isolated in 1956 from Culiseta inornata mosquitoes in the Cache Valley of northern Utah. It circulates in mosquito and animal species across a large area of North, Central and South America. A limited number of human case reports have described severe illness.

Pathogens:
  Cache Valley virus

Classification:
  Human diseases in ICD-11 classification > 01 Certain infectious or parasitic diseases > Viral infections of the central nervous system > 1C80  Viral encephalitis, not elsewhere classified
  Genome-based classification of infectious diseases > Viral infections > Infections caused by -ssRNA viruses

Cross-references:
  ICD-11: 1C80

References:
  Gill CM et al. Five Emerging Neuroinvasive Arboviral Diseases: Cache Valley, Eastern Equine Encephalitis, Jamestown Canyon, Powassan, and Usutu. Semin Neurol 39:419-427 (2019) doi:10.1055/s-0039-1687839
  Nguyen NL et al. Cache valley virus in a patient diagnosed with aseptic meningitis. J Clin Microbiol 51:1966-9 (2013) doi:10.1128/JCM.00252-13
  Waddell L et al. Cache Valley virus: A scoping review of the global evidence. Zoonoses Public Health 66:739-758 (2019) doi:10.1111/zph.12621
